ETV6 (Homo sapiens): relations recorded in Comparative Toxicogenomics Database
Pathway Commons computed the links between genes from records about chemicals. Many just mean that two genes share a chemical or a treatment in the cited papers.

ETV6 has its expression controlled by AHR [PMID 35687267]; NOG [PMID 27188386].
ETV6 has its state changed by CXCL8 [PMID 25435355, 28238931]; HSPA1A [PMID 25435355, 31730894].
ETV6 is affected by (-)-epigallocatechin 3-gallate [PMID 22079256]; 1-methyltryptophan [PMID 35687267]; 4-hydroxynon-2-enal [PMID 12419474]; FR900359 [PMID 37730182]; Indeno[1,2,3-cd]pyrene [PMID 35687267]; aflatoxin B1 [PMID 30157460]; aristolochic acid A [PMID 33212167]; benzo[a]pyrene [PMID 25435355, 26238291]; benzo[e]pyrene [PMID 30157460]; bisphenol A [PMID 31601247]; butanal [PMID 26079696]; cadmium atom [PMID 35301059]; caffeine [PMID 35688186]; cisplatin [PMID 19561079, 27392435, 27594783]; cobalt dichloride [PMID 19320972]; copper(II) sulfate [PMID 19549813]; coumarin [PMID 35688186]; dicrotophos [PMID 28302478]; dorsomorphin [PMID 27188386]; doxorubicin [PMID 29803840]; etoposide [PMID 28624474]; formaldehyde [PMID 23649840]; fulvestrant [PMID 31601247]; glycidyl methacrylate [PMID 36641056]; irinotecan [PMID 15956246].
ETV6 is affected by ivermectin [PMID 32959892]; malathion [PMID 28624474]; methapyrilene [PMID 30157460]; nickel atom [PMID 24768652, 25583101]; nickel sulfate [PMID 22714537]; paracetamol [PMID 21420995, 33387578]; permethrin [PMID 28624474]; pinostrobin [PMID 37777166]; potassium chromate [PMID 22079256]; sodium arsenite [PMID 12016162, 12760830]; trichostatin A [PMID 27188386]; vorinostat [PMID 27188386].